Carboxynorspermidine (cpd19444) in ModelSEED biochemistry

formula C7H19N3O2, charge 2, mass 175.0; SMILES [NH3+]CCC[NH2+]CC[C@H]([NH3+])C(=O)[O-]; InChIKey KFJYMJZJSUORBX-LURJTMIESA-P

Synonyms: (2S)-2-amino-4-[(3-aminopropyl)amino]butanoate; (2S)-2-ammonio-4-[(3-ammoniopropyl)ammonio]butanoate; (2S)-2-azaniumyl-4-[(3-azaniumylpropyl)azaniumyl]butanoate

KEGG C18174; MetaCyc CPD-9995; ChEBI 65070

Formed in:
- NADPH + H+ + L-Aspartate4-semialdehyde + 1,3-Propanediamine => H2O + NADP + Carboxynorspermidine (rxn15948, EC 1.5.1.-, 1.5.1.43)
Consumed in:
- Carboxynorspermidine => CO2 + Bis(3-aminopropyl)amine (rxn15950, EC 4.1.1.-, 4.1.1.96)